# PSMC3IP (PSMC3 interacting protein)

Organism: Homo sapiens
Source: CollecTRI2
Regulator class: transcription cofactor
Content: signed links from curated resources and from text mining of abstracts (ExTRI2); counts in brackets are statements of an increase or a decrease

Activated targets (7):
- AR (androgen receptor): ExTRI2 (2 up, 0 down); PMID 11739747, 19325002
- PGR (progesterone receptor): ExTRI2; PMID 11739747
- NR3C1 (nuclear receptor subfamily 3 group C member 1): ExTRI2; PMID 11739747
- VEGFA (vascular endothelial growth factor A): ExTRI2; PMID 28881671
- BGLAP (bone gamma-carboxyglutamate protein): ExTRI2; PMID 31433867
- DMC1 (DNA meiotic recombinase 1): ExTRI2 (4 up, 0 down); PMID 15192114, 17639081, 28745000, 17426123
- RAD51 (RAD51 recombinase): ExTRI2 (2 up, 0 down); PMID 17639080, 28745000

Repressed targets (2):
- CEBPA (CCAAT enhancer binding protein alpha): ExTRI2; PMID 34600885
- CYP17A1 (cytochrome P450 family 17 subfamily A member 1): ExTRI2; PMID 24097974
